NAA10
Organism: Homo sapiens

Complexes listed under this subunit:
1. NatA N-alpha-acetyltransferase complex, NAA10-NAA16 variant: NAA10, NAA16 [ComplexPortal; PMID 30054468, 14755292, 19480662]